Reaction: General-rRNA-Substrates = Pseudouridine-containing-rRNAs
Not balanced or not checked.
Compounds:
- General-rRNA-Substrates (MNXM525837; seedM:cpd29295)
- Pseudouridine-containing-rRNAs (MNXM680915; seedM:cpd29552)

The same reaction in each source database:
- ModelSEED: General-rRNA-Substrates = Pseudouridine-containing-rRNAs

Names: RXN0-5218.c

Source identifiers: ModelSEED rxn37812
MetaNetX MNXR182477
